Reaction: UDP (MNXM1102128) + raucaffricine (MNXM1371435) + H(+) (MNXM1) = UDP-alpha-D-glucose (MNXM1364019) + vomilenine (MNXM726775)
Mass and charge balanced.

The same reaction in each source database:
- MetaCyc: UDP-alpha-D-glucose + vomilenine => H+ + raucaffricine + UDP

Names: vomilenine glucosyltransferase
EC numbers: 2.4.1.219 (vomilenine glucosyltransferase)
Source identifiers: MetaCyc 2.4.1.219-RXN
MetaNetX MNXR198204
